Ortholog: periodic tryptophan protein 2
KEGG ortholog K14558
Symbol: PWP2, UTP1

Pathways
Ribosome biogenesis in eukaryotes (map03008)

Functional classification
KEGG Orthology (KO) > Brite Hierarchies > Protein families: genetic information processing > Ribosome biogenesis
Ribosome biogenesis > Eukaryotic type > 90S particles > U3 small nucleolar RNA-associated proteins

Genes in model organisms
Homo sapiens (human): 102724159, PWP2
Mus musculus (house mouse): Pwp2
Drosophila melanogaster (fruit fly): CG12325
Caenorhabditis elegans (nematode): F55F8.3
Saccharomyces cerevisiae (budding yeast): PWP2
Arabidopsis thaliana (thale cress): PWP2, AT2G25420
Rattus norvegicus (rat): Pwp2
Danio rerio (zebrafish): pwp2h
Schizosaccharomyces pombe (fission yeast): pwp2
Oryza sativa japonica (Japanese rice): 4339341

References
Dragon F et al. A large nucleolar U3 ribonucleoprotein required for 18S ribosomal RNA biogenesis. Nature 417:967-70 (2002) doi:10.1038/nature00769
Perez-Fernandez J et al. The 90S preribosome is a multimodular structure that is assembled through a hierarchical mechanism. Mol Cell Biol 27:5414-29 (2007) doi:10.1128/MCB.00380-07
